Organism: Staphylococcus aureus (strain bovine RF122 / ET3-1)

Sub-pathway: propanoate from L-threonine
Step 1 of 4: L-threonine dehydratase catabolic TdcB, gene tdcB (SAB1303c), UniProt Q2YY67, EC 4.3.1.19
  L-threonine = 2-oxobutanoate + NH4(+) [RHEA:22108]
  Cofactors: pyridoxal 5'-phosphate
  Regulation: Each protein molecule can bind up to four molecules of AMP, which act as an allosteric activator to the enzyme.

Pathway: L-threonine degradation via propanoate pathway (amino-acid degradation) in Staphylococcus aureus (strain bovine RF122 / ET3-1).
